# Idarubicin (INN)
KEGG drug D08062
Also called: Zavedos (TN)

[Properties]
  Formula: C26H27NO9
  Exact mass: 497.1686
  Mol weight: 497.49
  Source: Streptomyces peucetius

[Efficacy]
  Antibiotic, Antineoplastic, Topoisomerase II inhibitor

[Targets]
  TOP2

[Class]
  Antineoplastic
  DG01682  Anthracycline antineoplastic
  DG01529  Topoisomerase inhibitor
  DG01527  Topoisomerase II inhibitor

[Classification]
  Anatomical Therapeutic Chemical (ATC) classification > L ANTINEOPLASTIC AND IMMUNOMODULATING AGENTS > L01 ANTINEOPLASTIC AGENTS > L01D CYTOTOXIC ANTIBIOTICS AND RELATED SUBSTANCES > L01DB Anthracyclines and related substances > L01DB06 Idarubicin
  Drug groups > Antineoplastic > DG01682  Anthracycline antineoplastic > DG00700  Idarubicin
  Drug groups > Antineoplastic > DG01529  Topoisomerase inhibitor > DG01527  Topoisomerase II inhibitor > DG00700  Idarubicin
  Target-based classification of drugs > Enzymes > Isomerases (EC5) > DNA topoisomerase > TOP2

[Comment]
  ATC code: L01DB06
  Chemical structure group: DG00700
  Product (DG00700): D01747<JP/US>

[Cross-references]
  CAS: 58957-92-9
  PubChem: 96024754
  PDB-CCD: DM5[PDBj]
  LigandBox: D08062
  NIKKAJI: J32.515E
